Curated chemical-gene interactions, Comparative Toxicogenomics Database (part 1 of 10)
Organism: Danio rerio

The compound results in decreased expression of mRNA:
- acp5a, alpl, axin2, bglap, bmp4, col1a1a, ctnnb1, ctsk, lef1, ocstamp, runx2a, shha, sp7 (PMID 38442791)
- nr5a1a, pomca (PMID 20732339)
- anxa1b (PMID 22634227)

The compound results in increased expression of mRNA:
- hpse, hsp90aa1.1, nr3c1, rela (PMID 23306105)
- mmp2, mmp9 (PMID 18281261)
- cga (PMID 24747804)
- cyp20a1 (PMID 26853319)
- cyp3a65 (PMID 15922010)
- mmp13a.1 (PMID 17728286)
- pck1 (PMID 17446233)

The compound results in increased activity of protein:
- mmp2, mmp9 (PMID 18281261)
- mmp13a.1 (PMID 17728286)
- nr3c1 (PMID 29499248)

Interactions in context:
- the compound inhibits the reaction [RX3 gene mutant form affects the expression of A2M2E mRNA] (PMID 27941970)
- the compound inhibits the reaction [RX3 gene mutant form affects the expression of AACS mRNA] (PMID 27941970)
- the compound inhibits the reaction [RX3 gene mutant form affects the expression of AADAT mRNA] (PMID 27941970)
- the compound inhibits the reaction [RX3 gene mutant form affects the expression of AANAT2 mRNA] (PMID 27941970)
- the compound inhibits the reaction [RX3 gene mutant form affects the expression of AAR2 mRNA] (PMID 27941970)
- the compound inhibits the reaction [RX3 gene mutant form affects the expression of AARS2 mRNA] (PMID 27941970)
- the compound inhibits the reaction [RX3 gene mutant form affects the expression of AATKB mRNA] (PMID 27941970)
- the compound inhibits the reaction [RX3 gene mutant form affects the expression of ABCA12 mRNA] (PMID 27941970)
- the compound inhibits the reaction [RX3 gene mutant form affects the expression of ABCA3B mRNA] (PMID 27941970)
- the compound inhibits the reaction [RX3 gene mutant form affects the expression of ABCA4A mRNA] (PMID 27941970)
- the compound inhibits the reaction [RX3 gene mutant form affects the expression of ABCB11A mRNA] (PMID 27941970)
- the compound inhibits the reaction [RX3 gene mutant form affects the expression of ABCB5 mRNA] (PMID 27941970)
- the compound inhibits the reaction [RX3 gene mutant form affects the expression of ABCC8 mRNA] (PMID 27941970)
- the compound inhibits the reaction [RX3 gene mutant form affects the expression of ABCD3A mRNA] (PMID 27941970)
- the compound inhibits the reaction [RX3 gene mutant form affects the expression of ABCD3B mRNA] (PMID 27941970)
- the compound inhibits the reaction [RX3 gene mutant form affects the expression of ABCG2A mRNA] (PMID 27941970)
- the compound inhibits the reaction [RX3 gene mutant form affects the expression of ABCG2C mRNA] (PMID 27941970)
- the compound inhibits the reaction [RX3 gene mutant form affects the expression of ABHD17B mRNA] (PMID 27941970)
- the compound inhibits the reaction [RX3 gene mutant form affects the expression of ABHD3 mRNA] (PMID 27941970)
- the compound inhibits the reaction [RX3 gene mutant form affects the expression of ABLIM1A mRNA] (PMID 27941970)
- the compound inhibits the reaction [RX3 gene mutant form affects the expression of ABT1 mRNA] (PMID 27941970)
- the compound inhibits the reaction [RX3 gene mutant form affects the expression of ABTB1 mRNA] (PMID 27941970)
- the compound inhibits the reaction [RX3 gene mutant form affects the expression of ACAD11 mRNA] (PMID 27941970)
- the compound inhibits the reaction [RX3 gene mutant form affects the expression of ACAD8 mRNA] (PMID 27941970)
- the compound inhibits the reaction [RX3 gene mutant form affects the expression of ACAD9 mRNA] (PMID 27941970)
- the compound inhibits the reaction [RX3 gene mutant form affects the expression of ACADL mRNA] (PMID 27941970)
- the compound inhibits the reaction [RX3 gene mutant form affects the expression of ACAP1 mRNA] (PMID 27941970)
- the compound inhibits the reaction [RX3 gene mutant form affects the expression of ACAP3A mRNA] (PMID 27941970)
- the compound inhibits the reaction [RX3 gene mutant form affects the expression of ACAP3B mRNA] (PMID 27941970)
- the compound inhibits the reaction [RX3 gene mutant form affects the expression of ACAT1 mRNA] (PMID 27941970)
- the compound inhibits the reaction [RX3 gene mutant form affects the expression of ACAT2 mRNA] (PMID 27941970)
- the compound inhibits the reaction [RX3 gene mutant form affects the expression of ACHE mRNA] (PMID 27941970)
- the compound inhibits the reaction [RX3 gene mutant form affects the expression of ACO1 mRNA] (PMID 27941970)
- the compound inhibits the reaction [RX3 gene mutant form affects the expression of ACO2 mRNA] (PMID 27941970)
- the compound inhibits the reaction [RX3 gene mutant form affects the expression of ACOT7 mRNA] (PMID 27941970)
- the compound inhibits the reaction [RX3 gene mutant form affects the expression of ACOX1 mRNA] (PMID 27941970)
- pinoresinol diglucoside inhibits the reaction [the compound results in decreased expression of ACP5A mRNA] (PMID 38442791)
- the compound inhibits the reaction [RX3 gene mutant form affects the expression of ACSF2 mRNA] (PMID 27941970)
- the compound inhibits the reaction [RX3 gene mutant form affects the expression of ACSL4A mRNA] (PMID 27941970)
- the compound inhibits the reaction [RX3 gene mutant form affects the expression of ACSL5 mRNA] (PMID 27941970)
- the compound inhibits the reaction [RX3 gene mutant form affects the expression of ACSS1 mRNA] (PMID 27941970)
- the compound inhibits the reaction [RX3 gene mutant form affects the expression of ACTR2A mRNA] (PMID 27941970)
- the compound inhibits the reaction [RX3 gene mutant form affects the expression of ACTR6 mRNA] (PMID 27941970)
- the compound inhibits the reaction [RX3 gene mutant form affects the expression of ACY3.1 mRNA] (PMID 27941970)
- the compound inhibits the reaction [RX3 gene mutant form affects the expression of ADAM22 mRNA] (PMID 27941970)
- the compound inhibits the reaction [RX3 gene mutant form affects the expression of ADAM9 mRNA] (PMID 27941970)
- the compound inhibits the reaction [RX3 gene mutant form affects the expression of ADAMTS15A mRNA] (PMID 27941970)
- the compound inhibits the reaction [RX3 gene mutant form affects the expression of ADAMTSL5 mRNA] (PMID 27941970)
- the compound inhibits the reaction [RX3 gene mutant form affects the expression of ADAT2 mRNA] (PMID 27941970)
- the compound inhibits the reaction [RX3 gene mutant form affects the expression of ADCK2 mRNA] (PMID 27941970)
- the compound inhibits the reaction [RX3 gene mutant form affects the expression of ADCYAP1B mRNA] (PMID 27941970)
- the compound inhibits the reaction [RX3 gene mutant form affects the expression of ADGRB3 mRNA] (PMID 27941970)
- the compound inhibits the reaction [RX3 gene mutant form affects the expression of ADGRF6 mRNA] (PMID 27941970)
- the compound inhibits the reaction [RX3 gene mutant form affects the expression of ADIPOR1A mRNA] (PMID 27941970)
- the compound inhibits the reaction [RX3 gene mutant form affects the expression of ADKA mRNA] (PMID 27941970)
- the compound inhibits the reaction [RX3 gene mutant form affects the expression of ADKB mRNA] (PMID 27941970)
- the compound inhibits the reaction [RX3 gene mutant form affects the expression of ADMB mRNA] (PMID 27941970)
- the compound inhibits the reaction [RX3 gene mutant form affects the expression of ADNPB mRNA] (PMID 27941970)
- the compound inhibits the reaction [RX3 gene mutant form affects the expression of ADPGK mRNA] (PMID 27941970)
- the compound inhibits the reaction [RX3 gene mutant form affects the expression of ADPRH mRNA] (PMID 27941970)
- the compound inhibits the reaction [RX3 gene mutant form affects the expression of ADPRM mRNA] (PMID 27941970)
- the compound inhibits the reaction [RX3 gene mutant form affects the expression of ADSL mRNA] (PMID 27941970)
- the compound inhibits the reaction [RX3 gene mutant form affects the expression of ADSS1 mRNA] (PMID 27941970)
- the compound inhibits the reaction [RX3 gene mutant form affects the expression of ADSS2 mRNA] (PMID 27941970)
- the compound inhibits the reaction [RX3 gene mutant form affects the expression of AFG3L2 mRNA] (PMID 27941970)
- the compound inhibits the reaction [RX3 gene mutant form affects the expression of AFP4 mRNA] (PMID 27941970)
- the compound inhibits the reaction [RX3 gene mutant form affects the expression of AGAP2 mRNA] (PMID 27941970)
- the compound inhibits the reaction [RX3 gene mutant form affects the expression of AGLA mRNA] (PMID 27941970)
- the compound inhibits the reaction [RX3 gene mutant form affects the expression of AGPAT2 mRNA] (PMID 27941970)
- the compound inhibits the reaction [RX3 gene mutant form affects the expression of AGPAT5 mRNA] (PMID 27941970)
- the compound inhibits the reaction [RX3 gene mutant form affects the expression of AGR1 mRNA] (PMID 27941970)
- the compound inhibits the reaction [RX3 gene mutant form affects the expression of AGT mRNA] (PMID 27941970)
- the compound inhibits the reaction [RX3 gene mutant form affects the expression of AGXTB mRNA] (PMID 27941970)
- the compound inhibits the reaction [RX3 gene mutant form affects the expression of AHCY mRNA] (PMID 27941970)
- the compound inhibits the reaction [RX3 gene mutant form affects the expression of AHDC1 mRNA] (PMID 27941970)
- the compound inhibits the reaction [RX3 gene mutant form affects the expression of AK7A mRNA] (PMID 27941970)
- the compound inhibits the reaction [RX3 gene mutant form affects the expression of AKAP1B mRNA] (PMID 27941970)
- the compound inhibits the reaction [RX3 gene mutant form affects the expression of AKR1B1 mRNA] (PMID 27941970)
- the compound inhibits the reaction [RX3 gene mutant form affects the expression of AKT2 mRNA] (PMID 27941970)
- the compound inhibits the reaction [RX3 gene mutant form affects the expression of ALAS2 mRNA] (PMID 27941970)
- the compound inhibits the reaction [RX3 gene mutant form affects the expression of ALDH16A1 mRNA] (PMID 27941970)
- the compound inhibits the reaction [RX3 gene mutant form affects the expression of ALDH3A2A mRNA] (PMID 27941970)
- the compound inhibits the reaction [RX3 gene mutant form affects the expression of ALDH4A1 mRNA] (PMID 27941970)
- the compound inhibits the reaction [RX3 gene mutant form affects the expression of ALDH9A1B mRNA] (PMID 27941970)
- the compound inhibits the reaction [RX3 gene mutant form affects the expression of ALDOAA mRNA] (PMID 27941970)
- the compound inhibits the reaction [RX3 gene mutant form affects the expression of ALDOCA mRNA] (PMID 27941970)
- the compound inhibits the reaction [RX3 gene mutant form affects the expression of ALG10 mRNA] (PMID 27941970)
- the compound inhibits the reaction [RX3 gene mutant form affects the expression of ALG3 mRNA] (PMID 27941970)
- the compound inhibits the reaction [RX3 gene mutant form affects the expression of ALMS1 mRNA] (PMID 27941970)
- the compound inhibits the reaction [RX3 gene mutant form affects the expression of ALPK3A mRNA] (PMID 27941970)
- Alendronate inhibits the reaction [the compound results in decreased expression of ALPL mRNA] (PMID 38442791)
- pinoresinol diglucoside inhibits the reaction [the compound results in decreased expression of ALPL mRNA] (PMID 38442791)
- the compound inhibits the reaction [RX3 gene mutant form affects the expression of AMD1 mRNA] (PMID 27941970)
- the compound inhibits the reaction [RX3 gene mutant form affects the expression of AMER2 mRNA] (PMID 27941970)
- the compound inhibits the reaction [RX3 gene mutant form affects the expression of AMIGO3 mRNA] (PMID 27941970)
- the compound inhibits the reaction [RX3 gene mutant form affects the expression of AMMECR1 mRNA] (PMID 27941970)
- the compound inhibits the reaction [RX3 gene mutant form affects the expression of AMOTL1 mRNA] (PMID 27941970)
- the compound inhibits the reaction [RX3 gene mutant form affects the expression of AMPD2B mRNA] (PMID 27941970)
- the compound inhibits the reaction [RX3 gene mutant form affects the expression of AMT mRNA] (PMID 27941970)
- the compound inhibits the reaction [RX3 gene mutant form affects the expression of ANAPC7 mRNA] (PMID 27941970)
- the compound inhibits the reaction [RX3 gene mutant form affects the expression of ANGEL2 mRNA] (PMID 27941970)
- the compound inhibits the reaction [RX3 gene mutant form affects the expression of ANK1A mRNA] (PMID 27941970)
- the compound inhibits the reaction [RX3 gene mutant form affects the expression of ANK3A mRNA] (PMID 27941970)
- the compound inhibits the reaction [RX3 gene mutant form affects the expression of ANKIB1A mRNA] (PMID 27941970)
- the compound inhibits the reaction [RX3 gene mutant form affects the expression of ANKRD11 mRNA] (PMID 27941970)
- the compound inhibits the reaction [RX3 gene mutant form affects the expression of ANKRD12 mRNA] (PMID 27941970)
- the compound inhibits the reaction [RX3 gene mutant form affects the expression of ANKRD13A mRNA] (PMID 27941970)
- the compound inhibits the reaction [RX3 gene mutant form affects the expression of ANKRD13B mRNA] (PMID 27941970)
- the compound inhibits the reaction [RX3 gene mutant form affects the expression of ANKRD1B mRNA] (PMID 27941970)
- the compound inhibits the reaction [RX3 gene mutant form affects the expression of ANKRD24 mRNA] (PMID 27941970)
- the compound inhibits the reaction [RX3 gene mutant form affects the expression of ANKS4B mRNA] (PMID 27941970)
- the compound inhibits the reaction [RX3 gene mutant form affects the expression of ANKZF1 mRNA] (PMID 27941970)
- the compound inhibits the reaction [RX3 gene mutant form affects the expression of ANO1 mRNA] (PMID 27941970)
- the compound inhibits the reaction [RX3 gene mutant form affects the expression of ANO2 mRNA] (PMID 27941970)
- the compound inhibits the reaction [RX3 gene mutant form affects the expression of ANO3 mRNA] (PMID 27941970)
- the compound inhibits the reaction [RX3 gene mutant form affects the expression of ANO9A mRNA] (PMID 27941970)
- the compound inhibits the reaction [RX3 gene mutant form affects the expression of ANOS1A mRNA] (PMID 27941970)
- the compound inhibits the reaction [RX3 gene mutant form affects the expression of ANOS1B mRNA] (PMID 27941970)
- the compound inhibits the reaction [RX3 gene mutant form affects the expression of ANXA11A mRNA] (PMID 27941970)
- the compound inhibits the reaction [RX3 gene mutant form affects the expression of ANXA11B mRNA] (PMID 27941970)
- the compound inhibits the reaction [RX3 gene mutant form affects the expression of ANXA1B mRNA] (PMID 27941970)
- the compound inhibits the reaction [RX3 gene mutant form affects the expression of ANXA2A mRNA] (PMID 27941970)
- the compound inhibits the reaction [RX3 gene mutant form affects the expression of ANXA3A mRNA] (PMID 27941970)
- the compound inhibits the reaction [RX3 gene mutant form affects the expression of AOC2 mRNA] (PMID 27941970)
- the compound inhibits the reaction [RX3 gene mutant form affects the expression of AP1B1 mRNA] (PMID 27941970)
- the compound inhibits the reaction [RX3 gene mutant form affects the expression of AP1S1 mRNA] (PMID 27941970)
- the compound inhibits the reaction [RX3 gene mutant form affects the expression of AP1S3B mRNA] (PMID 27941970)
- the compound inhibits the reaction [RX3 gene mutant form affects the expression of AP2M1B mRNA] (PMID 27941970)
- the compound inhibits the reaction [RX3 gene mutant form affects the expression of AP3B1 mRNA] (PMID 27941970)
- the compound inhibits the reaction [RX3 gene mutant form affects the expression of AP4M1 mRNA] (PMID 27941970)
- the compound inhibits the reaction [RX3 gene mutant form affects the expression of APBA1A mRNA] (PMID 27941970)
- the compound inhibits the reaction [RX3 gene mutant form affects the expression of APBB1 mRNA] (PMID 27941970)
- the compound inhibits the reaction [RX3 gene mutant form affects the expression of APBB1IP mRNA] (PMID 27941970)
- the compound inhibits the reaction [RX3 gene mutant form affects the expression of APBB2B mRNA] (PMID 27941970)
- the compound inhibits the reaction [RX3 gene mutant form affects the expression of APC mRNA] (PMID 27941970)
- the compound inhibits the reaction [RX3 gene mutant form affects the expression of API5 mRNA] (PMID 27941970)
- the compound inhibits the reaction [RX3 gene mutant form affects the expression of APLN mRNA] (PMID 27941970)
- the compound inhibits the reaction [RX3 gene mutant form affects the expression of APLP2 mRNA] (PMID 27941970)
- the compound inhibits the reaction [RX3 gene mutant form affects the expression of APOA1A mRNA] (PMID 27941970)
- the compound inhibits the reaction [RX3 gene mutant form affects the expression of APOA1B mRNA] (PMID 27941970)
- the compound inhibits the reaction [RX3 gene mutant form affects the expression of APOA2 mRNA] (PMID 27941970)
- the compound inhibits the reaction [RX3 gene mutant form affects the expression of APOA4B.1 mRNA] (PMID 27941970)
- the compound inhibits the reaction [RX3 gene mutant form affects the expression of APOBA mRNA] (PMID 27941970)
- the compound inhibits the reaction [RX3 gene mutant form affects the expression of APOBB.1 mRNA] (PMID 27941970)
- the compound inhibits the reaction [RX3 gene mutant form affects the expression of APOBEC2A mRNA] (PMID 27941970)
- the compound inhibits the reaction [RX3 gene mutant form affects the expression of APOC1 mRNA] (PMID 27941970)
- the compound inhibits the reaction [RX3 gene mutant form affects the expression of APOC2 mRNA] (PMID 27941970)
- the compound inhibits the reaction [RX3 gene mutant form affects the expression of APODB mRNA] (PMID 27941970)
- the compound inhibits the reaction [RX3 gene mutant form affects the expression of APOEA mRNA] (PMID 27941970)
- the compound inhibits the reaction [RX3 gene mutant form affects the expression of APOF mRNA] (PMID 27941970)
- the compound inhibits the reaction [RX3 gene mutant form affects the expression of APOL1 mRNA] (PMID 27941970)
- the compound inhibits the reaction [RX3 gene mutant form affects the expression of APOM mRNA] (PMID 27941970)
- the compound inhibits the reaction [RX3 gene mutant form affects the expression of APPBP2 mRNA] (PMID 27941970)
- the compound inhibits the reaction [RX3 gene mutant form affects the expression of APRT mRNA] (PMID 27941970)
- the compound inhibits the reaction [RX3 gene mutant form affects the expression of AQP12 mRNA] (PMID 27941970)
- the compound inhibits the reaction [RX3 gene mutant form affects the expression of AQP7 mRNA] (PMID 27941970)
- the compound inhibits the reaction [RX3 gene mutant form affects the expression of AQP8A.2 mRNA] (PMID 27941970)
- the compound inhibits the reaction [RX3 gene mutant form affects the expression of AQP9B mRNA] (PMID 27941970)
- the compound inhibits the reaction [RX3 gene mutant form affects the expression of AREL1 mRNA] (PMID 27941970)
- the compound inhibits the reaction [RX3 gene mutant form affects the expression of ARF4A mRNA] (PMID 27941970)
- the compound inhibits the reaction [RX3 gene mutant form affects the expression of ARF5 mRNA] (PMID 27941970)
- the compound inhibits the reaction [RX3 gene mutant form affects the expression of ARGLU1A mRNA] (PMID 27941970)
- the compound inhibits the reaction [RX3 gene mutant form affects the expression of ARHGAP12A mRNA] (PMID 27941970)
- the compound inhibits the reaction [RX3 gene mutant form affects the expression of ARHGAP12B mRNA] (PMID 27941970)
- the compound inhibits the reaction [RX3 gene mutant form affects the expression of ARHGAP19 mRNA] (PMID 27941970)
- the compound inhibits the reaction [RX3 gene mutant form affects the expression of ARHGAP24 mRNA] (PMID 27941970)
- the compound inhibits the reaction [RX3 gene mutant form affects the expression of ARHGAP27 mRNA] (PMID 27941970)
- the compound inhibits the reaction [RX3 gene mutant form affects the expression of ARHGAP35B mRNA] (PMID 27941970)
- the compound inhibits the reaction [RX3 gene mutant form affects the expression of ARHGAP40 mRNA] (PMID 27941970)
- the compound inhibits the reaction [RX3 gene mutant form affects the expression of ARHGAP42A mRNA] (PMID 27941970)
- the compound inhibits the reaction [RX3 gene mutant form affects the expression of ARHGAP5 mRNA] (PMID 27941970)
- the compound inhibits the reaction [RX3 gene mutant form affects the expression of ARHGDIG mRNA] (PMID 27941970)
- the compound inhibits the reaction [RX3 gene mutant form affects the expression of ARHGEF1 mRNA] (PMID 27941970)
- the compound inhibits the reaction [RX3 gene mutant form affects the expression of ARHGEF15 mRNA] (PMID 27941970)
- the compound inhibits the reaction [RX3 gene mutant form affects the expression of ARHGEF28 mRNA] (PMID 27941970)
- the compound inhibits the reaction [RX3 gene mutant form affects the expression of ARHGEF33 mRNA] (PMID 27941970)
- the compound inhibits the reaction [RX3 gene mutant form affects the expression of ARID1AB mRNA] (PMID 27941970)
- the compound inhibits the reaction [RX3 gene mutant form affects the expression of ARID4A mRNA] (PMID 27941970)
- the compound inhibits the reaction [RX3 gene mutant form affects the expression of ARID5B mRNA] (PMID 27941970)
- the compound inhibits the reaction [RX3 gene mutant form affects the expression of ARIH1 mRNA] (PMID 27941970)
- the compound inhibits the reaction [RX3 gene mutant form affects the expression of ARIH1L mRNA] (PMID 27941970)
- the compound inhibits the reaction [RX3 gene mutant form affects the expression of ARL15B mRNA] (PMID 27941970)
- the compound inhibits the reaction [RX3 gene mutant form affects the expression of ARL6 mRNA] (PMID 27941970)
- the compound inhibits the reaction [RX3 gene mutant form affects the expression of ARMC2 mRNA] (PMID 27941970)
- the compound inhibits the reaction [RX3 gene mutant form affects the expression of ARMC5 mRNA] (PMID 27941970)
- the compound inhibits the reaction [RX3 gene mutant form affects the expression of ARNT mRNA] (PMID 27941970)
- the compound inhibits the reaction [RX3 gene mutant form affects the expression of ARPC2 mRNA] (PMID 27941970)
- the compound inhibits the reaction [RX3 gene mutant form affects the expression of ARPC3 mRNA] (PMID 27941970)
- the compound inhibits the reaction [RX3 gene mutant form affects the expression of ARPC4L mRNA] (PMID 27941970)
- the compound inhibits the reaction [RX3 gene mutant form affects the expression of ARR3A mRNA] (PMID 27941970)
- the compound inhibits the reaction [RX3 gene mutant form affects the expression of ARRB2B mRNA] (PMID 27941970)
- the compound inhibits the reaction [RX3 gene mutant form affects the expression of ARRDC3A mRNA] (PMID 27941970)
- the compound inhibits the reaction [RX3 gene mutant form affects the expression of ARSA mRNA] (PMID 27941970)
- the compound inhibits the reaction [RX3 gene mutant form affects the expression of ARVCFA mRNA] (PMID 27941970)
- the compound inhibits the reaction [RX3 gene mutant form affects the expression of ARVCFB mRNA] (PMID 27941970)
- the compound inhibits the reaction [RX3 gene mutant form affects the expression of ASAP2A mRNA] (PMID 27941970)
- the compound inhibits the reaction [RX3 gene mutant form affects the expression of ASCL1A mRNA] (PMID 27941970)
- the compound inhibits the reaction [RX3 gene mutant form affects the expression of ASCL1B mRNA] (PMID 27941970)
- the compound inhibits the reaction [RX3 gene mutant form affects the expression of ASIC1B mRNA] (PMID 27941970)
- the compound inhibits the reaction [RX3 gene mutant form affects the expression of ASS1 mRNA] (PMID 27941970)
- the compound inhibits the reaction [RX3 gene mutant form affects the expression of ATF4B mRNA] (PMID 27941970)
- the compound inhibits the reaction [RX3 gene mutant form affects the expression of ATF5A mRNA] (PMID 27941970)
- the compound inhibits the reaction [RX3 gene mutant form affects the expression of ATF5B mRNA] (PMID 27941970)
- the compound inhibits the reaction [RX3 gene mutant form affects the expression of ATF6B mRNA] (PMID 27941970)
- the compound inhibits the reaction [RX3 gene mutant form affects the expression of ATF7A mRNA] (PMID 27941970)
- the compound inhibits the reaction [RX3 gene mutant form affects the expression of ATG10 mRNA] (PMID 27941970)
- the compound inhibits the reaction [RX3 gene mutant form affects the expression of ATG12 mRNA] (PMID 27941970)
- the compound inhibits the reaction [RX3 gene mutant form affects the expression of ATG14 mRNA] (PMID 27941970)
- the compound inhibits the reaction [RX3 gene mutant form affects the expression of ATG4B mRNA] (PMID 27941970)
- the compound inhibits the reaction [RX3 gene mutant form affects the expression of ATG5 mRNA] (PMID 27941970)
- the compound inhibits the reaction [RX3 gene mutant form affects the expression of ATG7 mRNA] (PMID 27941970)
- the compound inhibits the reaction [RX3 gene mutant form affects the expression of ATG9B mRNA] (PMID 27941970)
- the compound inhibits the reaction [RX3 gene mutant form affects the expression of ATIC mRNA] (PMID 27941970)
- the compound inhibits the reaction [RX3 gene mutant form affects the expression of ATL1 mRNA] (PMID 27941970)
- the compound inhibits the reaction [RX3 gene mutant form affects the expression of ATN1 mRNA] (PMID 27941970)
- the compound inhibits the reaction [RX3 gene mutant form affects the expression of ATOH8 mRNA] (PMID 27941970)
- the compound inhibits the reaction [RX3 gene mutant form affects the expression of ATP10D mRNA] (PMID 27941970)
- the compound inhibits the reaction [RX3 gene mutant form affects the expression of ATP1A1A.4 mRNA] (PMID 27941970)
- the compound inhibits the reaction [RX3 gene mutant form affects the expression of ATP1A1A.5 mRNA] (PMID 27941970)
- the compound inhibits the reaction [RX3 gene mutant form affects the expression of ATP1B2A mRNA] (PMID 27941970)
- the compound inhibits the reaction [RX3 gene mutant form affects the expression of ATP1B3A mRNA] (PMID 27941970)
- the compound inhibits the reaction [RX3 gene mutant form affects the expression of ATP2B1B mRNA] (PMID 27941970)
- the compound inhibits the reaction [RX3 gene mutant form affects the expression of ATP2C1 mRNA] (PMID 27941970)
- the compound inhibits the reaction [RX3 gene mutant form affects the expression of ATP5F1B mRNA] (PMID 27941970)
- the compound inhibits the reaction [RX3 gene mutant form affects the expression of ATP5F1C mRNA] (PMID 27941970)
- the compound inhibits the reaction [RX3 gene mutant form affects the expression of ATP5F1D mRNA] (PMID 27941970)
- the compound inhibits the reaction [RX3 gene mutant form affects the expression of ATP5F1E mRNA] (PMID 27941970)
- the compound inhibits the reaction [RX3 gene mutant form affects the expression of ATP5L mRNA] (PMID 27941970)
- the compound inhibits the reaction [RX3 gene mutant form affects the expression of ATP5MC1 mRNA] (PMID 27941970)
- the compound inhibits the reaction [RX3 gene mutant form affects the expression of ATP5MC3B mRNA] (PMID 27941970)
- the compound inhibits the reaction [RX3 gene mutant form affects the expression of ATP5PO mRNA] (PMID 27941970)
- the compound inhibits the reaction [RX3 gene mutant form affects the expression of ATP6AP1B mRNA] (PMID 27941970)
- the compound inhibits the reaction [RX3 gene mutant form affects the expression of ATP6V0CA mRNA] (PMID 27941970)
- the compound inhibits the reaction [RX3 gene mutant form affects the expression of ATP6V0D1 mRNA] (PMID 27941970)
- the compound inhibits the reaction [RX3 gene mutant form affects the expression of ATP6V1BA mRNA] (PMID 27941970)
- the compound inhibits the reaction [RX3 gene mutant form affects the expression of ATP6V1E1 mRNA] (PMID 27941970)
- the compound inhibits the reaction [RX3 gene mutant form affects the expression of ATP8B5A mRNA] (PMID 27941970)
- the compound inhibits the reaction [RX3 gene mutant form affects the expression of ATP8B5B mRNA] (PMID 27941970)
- the compound inhibits the reaction [RX3 gene mutant form affects the expression of AUH mRNA] (PMID 27941970)
- Alendronate inhibits the reaction [the compound results in decreased expression of AXIN2 mRNA] (PMID 38442791)
- the compound inhibits the reaction [RX3 gene mutant form affects the expression of AXIN2 mRNA] (PMID 27941970)
- pinoresinol diglucoside inhibits the reaction [the compound results in decreased expression of AXIN2 mRNA] (PMID 38442791)
- the compound inhibits the reaction [RX3 gene mutant form affects the expression of AZIN1B mRNA] (PMID 27941970)
- the compound inhibits the reaction [RX3 gene mutant form affects the expression of B3GAT2 mRNA] (PMID 27941970)
- the compound inhibits the reaction [RX3 gene mutant form affects the expression of B3GLCTA mRNA] (PMID 27941970)
- the compound inhibits the reaction [RX3 gene mutant form affects the expression of B3GNT7L mRNA] (PMID 27941970)
- the compound inhibits the reaction [RX3 gene mutant form affects the expression of B4GALNT4B mRNA] (PMID 27941970)
- the compound inhibits the reaction [RX3 gene mutant form affects the expression of B4GALT1 mRNA] (PMID 27941970)
- the compound inhibits the reaction [RX3 gene mutant form affects the expression of BADA mRNA] (PMID 27941970)
- the compound inhibits the reaction [RX3 gene mutant form affects the expression of BAHCC1 mRNA] (PMID 27941970)
- the compound inhibits the reaction [RX3 gene mutant form affects the expression of BAMBIB mRNA] (PMID 27941970)

Compound: Dexamethasone (MeSH D003907)
